202-791
KEGG compound C13762
Also called: PN 202-791

Properties
* Formula: C17H18N4O5
* Exact mass: 358.1277
* Mol weight: 358.35

Cross-references
* CAS: 101342-80-7
* PubChem: 586348
* ChEBI: 34307
* J-GLOBAL: J330.330F
